Organism: Homo sapiens
Source: PhosphoSitePlus regulatory sites

Modified sites with a known effect (1):
- K226 ubiquitylation: LCGIVASkASLRELA | domain LRR_6 | function: protein degradation | process: cell growth, induced; signaling pathway regulation | PMID 32521278

Protein: RNH1 (ribonuclease/angiogenin inhibitor 1)
Protein type: Inhibitor
UniProt: P13489
